Left side:
- epitestosterone: CHEBI:42534; formula C19H28O2, charge 0; SMILES C[C@]12CC[C@H]3[C@@H](CCC4=CC(=O)CC[C@@]43C)[C@@H]1CC[C@H]2O
- UDP-alpha-D-glucuronate [UDP-α-D-glucuronate(3−)]: CHEBI:58052; formula C15H19N2O18P2, charge -3; SMILES O=C([O-])[C@H]1O[C@H](OP(=O)([O-])OP(=O)([O-])OC[C@H]2O[C@@H](n3ccc(=O)[nH]c3=O)[C@H](O)[C@@H]2O)[C@H](O)[C@@H](O)[C@@H]1O
Right side:
- epitestosterone 17-O-(beta-D-glucuronate) [epitestosterone 17-O-(β-D-glucuronide)(1−)]: CHEBI:136673; formula C25H35O8, charge -1; SMILES C[C@]12CC[C@H]3[C@@H](CCC4=CC(=O)CC[C@@]43C)[C@@H]1CC[C@H]2O[C@@H]1O[C@H](C(=O)[O-])[C@@H](O)[C@H](O)[C@H]1O
- UDP [UDP(3−)]: CHEBI:58223; formula C9H11N2O12P2, charge -3; SMILES O=c1ccn([C@@H]2O[C@H](COP(=O)([O-])OP(=O)([O-])[O-])[C@@H](O)[C@H]2O)c(=O)[nH]1
- H(+) [hydron]: CHEBI:15378; formula H, charge 1; SMILES [H+]
Reaction SMILES (left to right): [H][C@@]12CCC3=CC(=O)CC[C@]3(C)[C@@]1([H])CC[C@]1(C)[C@H](O)CC[C@@]21[H].O=C1C=CN([C@@H]2O[C@H](COP(=O)([O-])OP(=O)([O-])O[C@H]3O[C@H](C(=O)[O-])[C@@H](O)[C@H](O)[C@H]3O)[C@@H](O)[C@H]2O)C(=O)N1>>[H][C@@]12CCC3=CC(=O)CC[C@]3(C)[C@@]1([H])CC[C@]1(C)[C@H](O[C@@H]3O[C@H](C(=O)[O-])[C@@H](O)[C@H](O)[C@H]3O)CC[C@@]21[H].O=C1C=CN([C@@H]2O[C@H](COP(=O)([O-])OP(=O)([O-])[O-])[C@@H](O)[C@H]2O)C(=O)N1.[H+]
Status: approved, chemically balanced.

Enzymes curated in Swiss-Prot (5 proteins, 3 organisms):
- Homo sapiens (Human): UGT2A1, UDP-glucuronosyltransferase 2A1 (P0DTE4; physiological direction left-to-right; experimental; PMID:19022937); UGT2B7, UDP-glucuronosyltransferase 2B7 (P16662; physiological direction left-to-right; experimental; PMID:19022937)
- Mus musculus (Mouse): Ugt2a1, UDP-glucuronosyltransferase 2A1 (Q80X89; physiological direction left-to-right; by similarity)
- Rattus norvegicus (Rat): Ugt2a1, UDP-glucuronosyltransferase 2A1 (P36510; physiological direction left-to-right; by similarity); Ugt2b7, UDP-glucuronosyltransferase 2B7 (Q62789; physiological direction left-to-right; by similarity)

Literature: PMID:19022937

These participants make up RHEA:52568: epitestosterone + UDP-alpha-D-glucuronate = epitestosterone 17-O-(beta-D-glucuronate) + UDP + H(+)
